MNXR150357: dihomomethionine:2-oxo-acid aminotransferase

Reaction: 2-Oxo-6-methylthiohexanoic acid + an L-alpha-amino acid = a 2-oxo acid + L-dihomomethionine
Not balanced or not checked.
Compounds:
- 2-Oxo-6-methylthiohexanoic acid (MNXM3819; chebi:80965), C7H12O3S, charge 0, SMILES CSCCCCC(=O)C(=O)O
- an L-alpha-amino acid (MNXM381; chebi:59869), C2H4NO2*, charge 0, SMILES [*][C@H]([NH3+])C(=O)[O-]
- a 2-oxo acid (named as in the source reaction)
- L-dihomomethionine (MNXM730703; chebi:134632), C7H15NO2S, charge 0, SMILES CSCCCC[C@H]([NH3+])C(=O)[O-]
EC numbers: 2.6.1.-

The same reaction in each source database:
- KEGG R08626 (dihomomethionine:2-oxo-acid aminotransferase): 2-Oxo-6-methylthiohexanoic acid + L-Amino acid <=> Dihomomethionine + 2-Oxo acid
